ponasterone A
Homarus americanus, Comparative Toxicogenomics Database, MeSH C008999

Interactions in context:
- ECR protein alternative form binds to ponasterone A (PMID 21722641)
- RXR protein alternative form promotes the reaction [ECR protein alternative form binds to ponasterone A] (PMID 21722641)
